NR5A2
Type: protein
Organism: Homo sapiens
Identifier: O00482
Protein name: Nuclear receptor subfamily 5 group A member 2

Targets:
NR5A2 increases the expression of CYP11B1 by transcriptional regulation (indirect). PMID 11564608
NR5A2 increases the expression of CYP19A1 by transcriptional regulation (indirect). PMID 19022561
NR5A2 increases the expression of HSD3B2 by transcriptional regulation (indirect). PMID 19022561
NR5A2 increases the expression of STAR by transcriptional regulation (indirect). PMID 19022561